Pathway figure: IGF-1 Signaling Pathway in Viral Infections
Paper: The IGF-1 Signaling Pathway in Viral Infections. Agata Józefiak, et al. Viruses. 2021 Aug;13(8):1488. PMC8402757, F1

Caption: IGF-1 signal transduction via IGF-1 receptor (IGF-1R) in viral infections. The phosphorylated tyrosine residues of IGF-1R act as docking stations for substrates, such as insulin receptor substrate (IRS) and Shc adaptor proteins, and then recruit additional factors to activate two major cascades, the phosphatidyl inositol 3-kinase (PI3K) and mitogen-activated protein kinase (MAPK) pathways. Ras/Raf participates in the activation of the MAPKs ERK1 and ERK2, which phosphorylate and activate several proteins and stimulate cell proliferation. ERK activates a wide variety of substrates that regulate transcription and translation, controlling the cell cycle in some viral infections. Viral activation of the PI3K/AKT signaling pathway slows apoptosis and prolongs viral replication. Some of the important proteins in this pathway are transcription factors such as c-Fos, c-Jun, c-myc and Elk1.1. IGF-1R+IGF-1, 2. IGF-2R, 3. hybrids: IGF-1R/insulin receptor, 4. IR (Insulin receptor), 5. IGF-1+IGFBP+ALS, 6. IGF-1, 7. IGFBP, 8. IGFBP-R+IGFBP.
